# Adenocarpine
KEGG compound C10123

Properties:
- Formula: C19H24N2O
- Exact mass: 296.1889
- Mol weight: 296.41

Classification:
- Phytochemical compounds > Alkaloids > Alkaloids derived from lysine > Piperidine alkaloids

Cross-references:
- CAS: 6793-63-1
- PubChem: 12309
- KNApSAcK: C00002012
- NIKKAJI: J15.237D
